Target: ANGPT1
Organism: Homo sapiens
Identifier: Q15389
Protein name: Angiopoietin-1

Regulation collected from pathway and interaction resources:
- TEK (Angiopoietin-1 receptor) acts on ANGPT1 [BioGRID, CellCall, CellPhoneDB, HINT, HPMR, HPRD, IntAct, KEGG, Lit-BM-17, PhosphoPoint, Wang; PMID 8980223, 12427764, 20708158, 23592718, 29106382, 9204896, 9723709, 8980224]
- ANGPT2 (Angiopoietin-2) inhibits ANGPT1 [HPRD, Wang; PMID 9204896]
- Signalling regulators without a cited paper, each activates ANGPT1: ETS1, F2R, TNF [Wang]
- Signalling regulators without a cited paper, each inhibits ANGPT1: F2, FN1, GATA3, HGF, VEGFA [Wang]
- AR (Androgen receptor) regulates transcription of ANGPT1 [ARACNe-GTEx, HTRIdb, ReMap, DoRothEA confidence C; PMID 20610535]
- HIF1A (Hypoxia-inducible factor 1-alpha) represses transcription of ANGPT1 [GEREDB, KEGG, ReMap, DoRothEA confidence B; PMID 18172819]
- ING4 (Inhibitor of growth protein 4) represses transcription of ANGPT1 [TRRUST; PMID 20707719]
- MECOM (Histone-lysine N-methyltransferase MECOM) induces transcription of ANGPT1 [SIGNOR; PMID 15889140]
- ZEB2 (Zinc finger E-box-binding homeobox 2) induces transcription of ANGPT1 [ExTRI, NTNU.Curated; PMID 21355089]
- Transcription factors without a cited paper, each regulates transcription of ANGPT1: ARNT [KEGG, ReMap, DoRothEA confidence B]
- Binding partners, no direction known: ANGPT1 [HINT, HPRD; PMID 29106382, 10514510, 15381091, 15769741]

Intercellular roles and location: extracellular, intracellular, ligand, secreted
SignaLink pathways: Receptor tyrosine kinase